Operon: bioA
Organism: Escherichia coli K-12 MG1655
Source: RegulonDB 14.5
Location: 807968-809257, reverse strand
Promoter sequences: the transcription start is the capital letter

Genes in order:
1. bioA (b0774): adenosylmethionine-8-amino-7-oxononanoate aminotransferase

Transcription units:
- bioA, from promoter bioAp (sigma70), start -35 from bioA, sequence gtgagccatggggcttctccaaaacgtgttttttgttgttaattcggtgtagacttgtaaAcctaaatcttttcaatttgg; repressed by BirA-biotinyl-5'-adenylate. Unrated evidence, PMID 6177001.
